Pathway figure: AtNIGT1/HRS1 integrates nitrate and phosphate signals at the Arabidopsis root tip
Paper: AtNIGT1/HRS1 integrates nitrate and phosphate signals at the Arabidopsis root tip. Anna Medici, et al. Nat Commun. 2015;6:6274-6274. PMC4373655, F7

Caption: Upon NO3− treatment, the NRT1.1 and NLP7 regulatory module induces rapid HRS1 transcript and protein accumulation. The prolonged P deficiency condition negatively affects the accumulation of HRS1 and modifies its regulatory activity. Furthermore, the P limitation signal seems to control the NO3− sensor (NRT1.1) protein half-life. This delineates a working model to understand several points of NO3− and PO43− signal interactions via the HRS1 pathway.
